Curated chemical-gene interactions, Comparative Toxicogenomics Database
Organism: Homo sapiens

Interactions in context:
- the compound inhibits the reaction [Capsaicin results in increased activity of MMP9 protein] (PMID 21310942)

Compound: 4-aminobenzamide (MeSH C041338)
